Possible Mus musculus genes, matched automatically to the figure's text: Ts3, Atg7, Mavs

Caption: This schematic model of autophagy shows that early after infection with CVB3, Beclin 1, a component in the PtdIns3K complex responsible for the initiation of nucleation of the phagophore membrane, is activated enwrapping cytosolic proteins, protein aggregates, and organelles. CVB3 was shown to use the phagophore-attached membranes as scaffolds to support its own translation and replication [,,]. In the next step, Atg12–Atg5-Atg16 and LC3/Atg8, which is covalently linked to the amino group of phosphatidylethanolamine (PE) are recruited to the phagophore to facilitate the phagophore expansion step. Molecular interaction studies indicated that the Atg5–Atg12 conjugate negatively regulates the type I IFN production pathway (⊥) by direct association with the retinoic acid-inducible gene I (RIG-I) pathway through the caspase recruitment domains (CARDs) []. Upon vesicle completion, most of the ATG proteins are dissociated from the autophagosome and autophagosomes subsequently fuse with endosomes to form an amphisome. It was proposed that upon fusion of endosomes with autophagosome TLR could recognize CVB3 RNA and initiate production of pro-inflammatory cytokines and type I IFN []. Ampisomes were recently also shown to be signaling platforms, where NADPH oxidase-driven ROS production promotes the release of the mucin granules []. At the next step autophagosome - endosome and/or - lysosome fuse and degrade cargo by lysosomal proteases. Fusion of autophagosome with lysosome was suggested to constitutively and efficiently deliver cytosolic proteins for MHC class II presentation [], and therefore promote the presentation of products of lysosomal proteolysis to CD4 T cells []. CVB3 was suggested to suppress (⊥), via an unknown mechanism, the latest stages of autophagy maturation and therefore escape presentation of its RNA to TLRs [] and/or loading of CVB3 derived antigens onto MHCII.
Paper: The role of sex differences in autophagy in the heart during coxsackievirus B3 induced myocarditis. Andreas Koenig, et al. J Cardiovasc Transl Res. ;7(2):182-191. PMC4115281, F1
Pathway figure: The role of sex differences in autophagy in the heart during coxsackievirus B3 induced myocarditis
